# RNF26 (ring finger protein 26)

Organism: Homo sapiens
Source: UbiBrowser, known E3 ligase substrates

E3 family: RING

Substrates (3):
- STING1 (stimulator of interferon response cGAMP interactor 1): PMID 25254379; In expression screens, we identified RING finger protein 26 (RNF26), an E3 ubiquitin ligase, could mediate polyubiquitination of MITA; PMID 25254379
- SQSTM1 (sequestosome 1): PMID 22199232
- IRF3 (interferon regulatory factor 3): PMID 22199232
